MNXR169946: Ni-sirohydrochlorin a,c-diamide reductive cyclase

Reaction: dihydrocorphinate (MNXM1101291) + 3 AH2 (MNXM1105763) + ATP (MNXM3) + H2O (WATER) = 3 A (MNXM35) + ADP (MNXM40333) + 15,17(3)-seco-F430-17(3)-acid (MNXM7345) + phosphate (MNXM9)
Not balanced or not checked.
Compounds:
- dihydrocorphinate (MNXM1101291; seedM:cpd24796), C42H40N6NiO14, charge -6, SMILES C[C@@]1(CC(N)=O)C2=CC3=C(CC(=O)[O-])C(CCC(=O)[O-])=C4C=C5C(CCC(=O)[O-])=C(CC(=O)[O-])C6=C[C+]7[C@@H](CCC(=O)[O-])[C@](C)(CC(N)=O)C8=CC(=[N+]2[Ni-2](N56)(N43)N87)[C@H]1CCC(=O)[O-]
- AH2 (MNXM1105763; chebi:17499), H4*, charge 0, SMILES [H][*]([H])([H])[H]
- ATP (MNXM3; chebi:30616), C10H12N5O13P3, charge -4, SMILES NC1=NC=NC2=C1N=CN2[C@@H]1O[C@H](COP(=O)([O-])OP(=O)([O-])OP(=O)([O-])[O-])[C@@H](O)[C@H]1O
- H2O (WATER; mnx:WATER), H2O, charge 0, SMILES [H]O[H]
- A (MNXM35; chebi:13193), H4*, charge 0, SMILES [H][*]([H])([H])[H]
- ADP (MNXM40333; chebi:456216), C10H12N5O10P2, charge -3, SMILES NC1=NC=NC2=C1N=CN2[C@@H]1O[C@H](COP(=O)([O-])OP(=O)([O-])[O-])[C@@H](O)[C@H]1O
- 15,17(3)-seco-F430-17(3)-acid (MNXM7345; chebi:136888), C42H47N6NiO14, charge -5, SMILES C[C@@]12CC(=O)N[C@@]13C[C@H]1[C@@H](CCC(=O)[O-])[C@](C)(CC(N)=O)C4=[N+]1[Ni-2]15N6C(=CC7=[N+]1[C@H](C4)[C@@H](CC(=O)[O-])[C@@H]7CCC(=O)[O-])[C@@H](CCC(=O)[O-])[C@H](CC(=O)[O-])C6=CC(=[N+]35)[C@H]2CCC(=O)[O-]
- phosphate (MNXM9; chebi:43474), HO4P, charge -2, SMILES [H]OP(=O)([O-])[O-]
EC numbers: 6.3.3.7 (Ni-sirohydrochlorin a,c-diamide reductive cyclase)

The same reaction in each source database:
- Rhea 52900: Ni-sirohydrochlorin a,c-diamide + 3 AH2 + ATP + H2O = 15,17(3)-seco-F430-17(3)-acid + 3 A + ADP + phosphate
